Automatic matches of the figure's words to Homo sapiens gene names (unchecked): CXCL8, HBEGF, EGFR, RELA, SYT1, GORASP1, WNK1

Caption: Schematic diagram. Exogenous HB-EGF actives NF-κB pathway by transferring p65 to the nucleus in airway epithelial cells. The activation of NF-κB signaling increases IL-8 production. And then, a large amount of IL-8 is secreted to the extracellular matrix. Under the excessive stimulation of IL-8, the proliferation and migration of lung fibroblasts are activated
Paper: HB-EGF-induced IL-8 secretion from airway epithelium leads to lung fibroblast proliferation and migration. Yanyu Li, et al. BMC Pulm Med. 2021;21:347. PMC8572483, F7
Pathway figure: HB-EGF-induced IL-8 secretion from airway epithelium leads to lung fibroblast proliferation and migration
